EC 3.4.21.46: complement factor D

Reaction catalysed:
- Selective cleavage of Arg-|-Lys bond in complement factor B when in complex with complement subcomponent C3b or with cobra venom factor
Other names: C3 convertase activator; C3 proactivator convertase
Comments:
- A component of the alternative pathway of complement activation.
- This reaction is analogous to the activation of complement component C2 by activated complement subcomponent C1s.
- Belongs to peptidase family S1.
Class: Hydrolases (EC 3.-.-.-) > Acting on peptide bonds (peptidases) (EC 3.4.-.-) > Serine endopeptidases (EC 3.4.21.-)

Swiss-Prot proteins (5 in 5 organisms):
- Bos taurus (Bovine): CFD (Q3T0A3)
- Homo sapiens (Human): CFD (P00746)
- Mus musculus (Mouse): Cfd (P03953)
- Rattus norvegicus (Rat): Cfd (P32038)
- Sus scrofa (Pig): CFD (P51779)
